A mathematical model

Component coeffs
  values: pRBE2F_11 = -1, pRBP_11 = 1, E2F_11 = 1, E2F_n1 = -1, pRB_n1 = -1, pRBE2F_n1 = 1, pRBE2F_12 = -1, pRBE2F_13 = -1, iCyclinECdk2_2 = -1, aCyclinECdk2_2r = 1, aCyclinECdk2_n2 = -1, iCyclinECdk2_n2 = 1, p27_9 = -1, aCyclinECdk2_9 = -1, CycECdk2p27_9 = 1, CycECdk2p27_10 = -1, p27_10 = 1, aCyclinECdk2_10 = 1, p27_19 = -1, CycDCdk4_19 = -1, CycDCdk4p27_19 = 1, CycDCdk4p27_20 = -1, p27_20 = 1, CycDCdk4_20 = 1, pRB_29 = -1, pRBP_29 = 1
Component enzymes
  values: aCyclinECdk2_11 = -1, CycDCdk4_12 = -1, CycDCdk4p27_13 = -1, aCyclinECdk2_2 = -1
Component rate_constants
  values: k1 = 0.1 first order rate constant, k1_ = 0.5 first order rate constant, k1__ = 0.5 first order rate constant, kn1 = 0.001 first order rate constant, k2 = 0.1 first order rate constant, kn2 = 1 first order rate constant, k3 = 1.42 first order rate constant, k3_ = 0 first order rate constant, kn4 = 0.016 first order rate constant, k5 = 0.02 first order rate constant, kn6 = 5 first order rate constant, k8 = 2 first order rate constant, k9 = 2 first order rate constant, k10 = 0.035 first order rate constant, k17 = 3.5 first order rate constant, k18 = 0.0001 first order rate constant, k19 = 0.05 first order rate constant, k20 = 0.01 first order rate constant, k21 = 0.1 first order rate constant, k22 = 0.001 first order rate constant, k24 = 0.1 first order rate constant, k25 = 0.01 first order rate constant, k25_ = 0.02 first order rate constant, k26 = 0.01 first order rate constant, k26_ = 0.1 first order rate constant, k28 = 0.01 first order rate constant, k29 = 0.001 first order rate constant
Component a_CyclinE_Cdk2
  values: a_CyclinE_Cdk2 = 0
  d(a_CyclinE_Cdk2)/dtime = V_2 + V_10 - (V_n2 + V_9 + V_21)
Component i_CyclinE_Cdk2
  values: i_CyclinE_Cdk2 = 0.01
  d(i_CyclinE_Cdk2)/dtime = V_3 + V_n2 - (V_2 + V_5)
Component pRB_E2F
  values: pRB_E2F = 1.95
  d(pRB_E2F)/dtime = V_n1 - V_1
Component E2F
  values: E2F = 0, V_4 = 1e-06 first order rate constant
  d(E2F)/dtime = V_1 + V_4 + V_18 - (V_n1 + V_n4)
Component pRB
  values: pRB = 0.05, V_27 = 0.01 first order rate constant
  d(pRB)/dtime = V_27 + V_26 + V_29 - (V_n1 + V_28)
Component CycD_Cdk4
  values: CycD_Cdk4 = 0, V_6 = 0.018 first order rate constant
  d(CycD_Cdk4)/dtime = V_6 + V_20 - (V_n6 + V_19 + V_17)
Component p27
  values: p27 = 5, V_7 = 0.0001 first order rate constant
  d(p27)/dtime = V_7 + V_10 + V_20 - (V_8 + V_9 + V_19 + V_22)
Component CycE_Cdk2_p27
  values: CycE_Cdk2_p27 = 1
  d(CycE_Cdk2_p27)/dtime = V_9 - V_10
Component CycD_Cdk4_p27
  values: CycD_Cdk4_p27 = 0
  d(CycD_Cdk4_p27)/dtime = V_19 - V_20
Component p16
  values: p16 = 5, V_23 = 0.2 first order rate constant
  d(p16)/dtime = V_23 + V_25 - (V_17 + V_24)
Component pRB_P
  values: pRB_P = 0.01
  d(pRB_P)/dtime = V_1 - V_29
Component V_1
  V_1 = k1_ * CycD_Cdk4 * pRB_E2F + k1__ * CycD_Cdk4_p27 * pRB_E2F + k1 * a_CyclinE_Cdk2 * pRB_E2F
Component V_n1
  V_n1 = kn1
Component V_2
  V_2 = k2 * a_CyclinE_Cdk2 * i_CyclinE_Cdk2
Component V_n2
  V_n2 = kn2 * a_CyclinE_Cdk2
Component V_3
  V_3 = k3 * E2F + k3_
Component V_n4
  V_n4 = kn4 * E2F
Component V_5
  V_5 = k5 * i_CyclinE_Cdk2
Component V_n6
  V_n6 = kn6 * CycD_Cdk4
Component V_8
  V_8 = k8 * p27 * a_CyclinE_Cdk2
Component V_9
  V_9 = k9 * p27 * a_CyclinE_Cdk2
Component V_10
  V_10 = k10 * CycE_Cdk2_p27
Component V_17
  V_17 = k17 * p16 * CycD_Cdk4
Component V_18
  V_18 = k18 * E2F
Component V_19
  V_19 = k19 * p27 * CycD_Cdk4
Component V_20
  V_20 = k20 * CycD_Cdk4_p27
Component V_21
  V_21 = k21 * a_CyclinE_Cdk2^2
Component V_22
  V_22 = k22 * p27
Component V_24
  V_24 = k24 * p16
Component V_25
  V_25 = k25 / ((1 + k25_ * pRB) * 1)
Component V_26
  V_26 = k26 / ((1 + k26_ * p16) * 1)
Component V_28
  V_28 = k28 * pRB
Component V_29
  V_29 = k29 * pRB_P

This is The kinetic origins of the restriction point in the mammalian cell cycle (CellML model, repository Mehran-AG/CellML_Model_Verification).

Publication: PMID 10619492

This CellML version of the model has been checked in COR and PCEnv and the model runs to replicate the original published results as depicted in figure 5b of the paper. The units have been checked and are consistent.
ABSTRACT: A detailed model mechanism for the G1/S transition in the mammalian cell cycle is presented and analysed by computer simulation to investigate whether the kinetic origins of the restriction point (R-point) can be identified. The R-point occurs in mid-to-late G1 phase and marks the transition between mitogendependent to mitogen-independent progression of the cell cycle. For purposes of computer simulations, the R-point is defined as the first point in time after mitosis where cutting off mitogen stimulation does not prevent the cell reaching the threshold activity of cyclin-E/cdk2 required for entry into S phase. The key components of the network that generate a dynamic switching behaviour associated with the R-point include a positive feedback loop between cyclin-E/cdk2 and Cdc25A, along with the mutually negative interaction between the cdk inhibitor p27Kip1 and cyclin-E/cdk2. Simulations of the passage through the R-point were carried out and the factors affecting the position of the R-point in G1 are determined. The detailed model also shows various points in the network where the activation of cyclin-E/cdk2 can be initiated with or without the involvement of the retinoblastoma protein.
The complete original paper reference is cited below:
The kinetic origins of the restriction point in the mammalian cell cycle, B. D. Aguda and Y. Tang, 1999 (A PDF version of the article is available to subscribers on the journal website.) PubMed ID: 10619492